Pathway figure: Differentially regulated genes discussed in this paper
Paper: A novel phase variant of the cholera pathogen shows stress-adaptive cryptic transcriptomic signatures. Bliss Lambert, et al. BMC Genomics. 2016;17:914. PMC5109742, F6
Text mining of the figure suggests these Homo sapiens genes: NAPA, IMMT, MAN2C1, THADA, PTCRA, TRERF1, BAP1, GGT1, FBP1, FLAD1, FXN, PRPF40A

Caption: Overview of the differentially regulated genes discussed in this paper. The first symbol next to each gene name represents the qualitative expression change from N16961 to N16961R, the second symbol denotes the change from N16961R to N16961SD and the third represents the difference from N16961 to N16961SD. Symbol types are as follows: a dash indicates no significant change in gene expression, an upward arrow indicates up-regulation of the gene, and a downward arrow indicates down-regulation of the gene. Summary of central metabolic pathways shown within the cell includes the locations of gene functions as labeled with numbers. Pathways or portions of a pathway are colored as follows: red = gluconeogenesis; purple = pyruvate dehydrogenase complex; gold = acetate metabolism; green = glyoxylate bypass; blue = TCA cycle. As identified in this study, genes with the expression pattern ↑-↑ (or ↑↓↑ in the case of ggt) compose the transcriptomic signatures shared between N16961R and N16961SD strains
